RHEA:73647: IMP(in) + CTP(out) = IMP(out) + CTP(in)

Left side:
- IMP [IMP(2−)] (inside): CHEBI:58053; formula C10H11N4O8P, charge -2; SMILES O=c1[nH]cnc2c1ncn2[C@@H]1O[C@H](COP(=O)([O-])[O-])[C@@H](O)[C@H]1O
- CTP [CTP(4−)] (outside): CHEBI:37563; formula C9H12N3O14P3, charge -4; SMILES Nc1ccn([C@@H]2O[C@H](COP(=O)([O-])OP(=O)([O-])OP(=O)([O-])[O-])[C@@H](O)[C@H]2O)c(=O)n1
Right side:
- IMP [IMP(2−)] (outside): CHEBI:58053; formula C10H11N4O8P, charge -2; SMILES O=c1[nH]cnc2c1ncn2[C@@H]1O[C@H](COP(=O)([O-])[O-])[C@@H](O)[C@H]1O
- CTP [CTP(4−)] (inside): CHEBI:37563; formula C9H12N3O14P3, charge -4; SMILES Nc1ccn([C@@H]2O[C@H](COP(=O)([O-])OP(=O)([O-])OP(=O)([O-])[O-])[C@@H](O)[C@H]2O)c(=O)n1
Reaction SMILES (left to right): O=C1NC=NC2=C1N=CN2[C@@H]1O[C@H](COP(=O)([O-])[O-])[C@@H](O)[C@H]1O.NC1=NC(=O)N([C@@H]2O[C@H](COP(=O)([O-])OP(=O)([O-])OP(=O)([O-])[O-])[C@@H](O)[C@H]2O)C=C1>>O=C1NC=NC2=C1N=CN2[C@@H]1O[C@H](COP(=O)([O-])[O-])[C@@H](O)[C@H]1O.NC1=NC(=O)N([C@@H]2O[C@H](COP(=O)([O-])OP(=O)([O-])OP(=O)([O-])[O-])[C@@H](O)[C@H]2O)C=C1
Status: approved, transport across a membrane, chemically balanced.

Enzymes curated in Swiss-Prot (2 proteins, 2 organisms):
- Homo sapiens (Human): SLC25A36, Solute carrier family 25 member 36 (Q96CQ1; experimental; PMID:25320081)
- Mus musculus (Mouse): Slc25a36, Solute carrier family 25 member 36 (Q922G0; by similarity)

Literature: PMID:25320081
